triclocarban
Rattus norvegicus, Comparative Toxicogenomics Database, MeSH C009540

Triclocarban results in increased expression of mRNA:
- Acaca, Ahr, Cers2, Cers6, Cyp1a1, Cyp1b1, Fasn, Ffar2, Gper1, Il1b, Il6, Scd, Sptlc2 (PMID 31576746)

Triclocarban results in decreased activity of protein:
- Slc5a5, Tpo (PMID 26827900)

Triclocarban results in increased expression of protein:
- Ahr (PMID 31576746)

Interactions in context:
- triclocarban inhibits the reaction [SLC5A5 protein results in increased uptake of Iodides] (PMID 32065294)

Effects on cell and tissue processes:
- triclocarban affects amino acid biosynthetic process, in Plasma (PMID 31576746)
- triclocarban affects ceramide biosynthetic process, in Liver (PMID 31576746)
- triclocarban results in increased fatty acid biosynthetic process, in Plasma (PMID 31576746)
- triclocarban results in increased fatty acid biosynthetic process, in Liver (PMID 31576746)
- triclocarban results in decreased gluconeogenesis, in Plasma (PMID 31576746)
- triclocarban results in increased lactate biosynthetic process, in Plasma (PMID 31576746)
- triclocarban results in increased lipid biosynthetic process, in Plasma (PMID 31576746)
- triclocarban results in increased lipid droplet formation, in Liver (PMID 31576746)
- triclocarban results in increased monounsaturated fatty acid biosynthetic process, in Plasma (PMID 31576746)
- triclocarban results in increased monounsaturated fatty acid biosynthetic process, in Liver (PMID 31576746)
- triclocarban results in decreased phosphatidylethanolamine biosynthetic process, in Liver (PMID 31576746)
- triclocarban affects phospholipid biosynthetic process, in Liver (PMID 31576746)
- [triclocarban affects phospholipid biosynthetic process] which affects the abundance of Glycerophosphates, in Liver (PMID 31576746)
- [triclocarban affects phospholipid biosynthetic process] which affects the abundance of Phosphatidylcholines, in Liver (PMID 31576746)
- [triclocarban affects phospholipid biosynthetic process] which results in increased abundance of glycerylphosphoinositol, in Liver (PMID 31576746)
- triclocarban results in decreased positive regulation of iodide transmembrane transport, in Thyroid Gland, Epithelial Cells, Cell Line (PMID 26827900)
- [triclocarban results in decreased positive regulation of iodide transmembrane transport] which results in decreased uptake of Sodium Iodide, in Thyroid Gland, Epithelial Cells, Cell Line (PMID 26827900)
- triclocarban inhibits the reaction [[SLC5A5 protein results in increased positive regulation of iodide transport] which results in increased uptake of Iodides], in Thyroid Gland, Thyroid Epithelial Cells, Cell Line (PMID 32065294)
- triclocarban results in decreased sphingomyelin biosynthetic process, in Liver (PMID 31576746)
- triclocarban results in increased triglyceride biosynthetic process, in Plasma (PMID 31576746)
- triclocarban results in increased unsaturated fatty acid biosynthetic process, in Plasma (PMID 31576746)
- triclocarban results in increased unsaturated fatty acid biosynthetic process, in Liver (PMID 31576746)
